Possible Homo sapiens genes, matched automatically to the figure's text: AIR

Caption: Predicted AICAR biosynthesis pathway in Fusarium solani. ADPribose (adenosine diphosphate ribose), Ribose-5P (ribose 5-phosphate), D-Ribose-1P (D-alpha-formylglycose-1-phosphate), PRPP (phosphoribose pyrophosphate), Ribosylamine-5P (ribosylamine phosphate), GAR (glycylglycimidamide ribonucleotide), FGAR (formylglycinamide ribonucleotide), FGAM (formylglycinamidine ribonucleotide), AIR (5-aminoimidazole ribonucleotide), 5-carboxyamino-1-(5-phospho-D-ribonucleic acid) imidazole, CAIR (carboxyaminoimidazole ribonucleotide), SACAIR (5-aminoimidazole-4-(N-succinamidic acid) ribonucleotide). ADP-glycosidic diphosphorylase (NudE). Deoxyribose phosphate translocase (DeoB), Phosphoglucose translocase (Pgm), 5-(carboxyamino)imidazole ribonucleotide synthase (PurK). “Red” indicates upregulation of gene expression and compound yield, “green” indicates decreased gene expression
Paper: MtfA, a C2H2 transcriptional regulator, negatively regulates PRPS2-mediated biosynthesis of the adenosine analogue acadesine in Fusarium solani. Qirong Chen, et al. Mycology. 2025 Jun 19;17(1). PMC13007431, F1
Pathway figure: Predicted AICAR biosynthesis pathway in Fusarium solani
